Meox1 (MGI:MGI:103220)
Organism: Mus musculus
Type: Gene Ontology causal activity model

Annotated activities:
- Meox1 has DNA-binding transcription factor activity [PMID 15024065]
- Meox1 has chromatin binding [PMID 15024065]
- Meox1 acts causally upstream of or within positive regulation of transcription by RNA polymerase II (input Nkx2-5) [PMID 15024065]
- Meox1 acts causally upstream of or within somite specification [PMID 12925591]